EC 2.4.2.1: purine-nucleoside phosphorylase

Reaction catalysed:
- a purine D-ribonucleoside + phosphate = a purine nucleobase + alpha-D-ribose 1-phosphate
- a purine 2'-deoxy-D-ribonucleoside + phosphate = a purine nucleobase + 2-deoxy-alpha-D-ribose 1-phosphate
Other names: inosine phosphorylase; PNPase
Comments:
- Specificity not completely determined.
- Can also catalyze ribosyltransferase reactions of the type catalyzed by EC 2.4.2.5.
Class: Transferases (EC 2.-.-.-) > Glycosyltransferases (EC 2.4.-.-) > Pentosyltransferases (EC 2.4.2.-)
Rhea reactions: guanosine + phosphate = alpha-D-ribose 1-phosphate + guanine (RHEA:13233); a purine D-ribonucleoside + phosphate = a purine nucleobase + alpha-D-ribose 1-phosphate (RHEA:19805); xanthosine + phosphate = alpha-D-ribose 1-phosphate + xanthine (RHEA:27638); adenosine + phosphate = alpha-D-ribose 1-phosphate + adenine (RHEA:27642); inosine + phosphate = alpha-D-ribose 1-phosphate + hypoxanthine (RHEA:27646); 2'-deoxyguanosine + phosphate = 2-deoxy-alpha-D-ribose 1-phosphate + guanine (RHEA:27738); 2'-deoxyadenosine + phosphate = 2-deoxy-alpha-D-ribose 1-phosphate + adenine (RHEA:27742); 2'-deoxyinosine + phosphate = 2-deoxy-alpha-D-ribose 1-phosphate + hypoxanthine (RHEA:27750); a purine 2'-deoxy-D-ribonucleoside + phosphate = a purine nucleobase + 2-deoxy-alpha-D-ribose 1-phosphate (RHEA:36431)
Cofactors recorded on its proteins: Zn(2+) (5), Cu(2+) (2)
Pathways recorded on its proteins:
- Purine metabolism; purine nucleoside salvage (29)
- Cell wall biogenesis; peptidoglycan biosynthesis (3)
- Purine metabolism; xanthosine degradation (1)

Swiss-Prot proteins (423 in 326 organisms):
- Acidovorax ebreus (strain TPSY) (Diaphorobacter sp. (strain TPSY)): ppnP (B9MBJ1)
- Acidovorax sp. (strain JS42): ppnP (A1W9F8)
- Acinetobacter baumannii (strain AB307-0294): ppnP (B7H1G4)
- Acinetobacter baumannii (strain ACICU): ppnP (B2I2L6)
- Acinetobacter baumannii (strain ATCC 17978 / DSM 105126 / CIP 53.77 / LMG 1025 / NCDC KC755 / 5377): ppnP (A3M1J3)
- Acinetobacter baumannii (strain AYE): ppnP (B0VE72)
- Acinetobacter baumannii (strain SDF): ppnP (B0VLV6)
- Acinetobacter baylyi (strain ATCC 33305 / BD413 / ADP1): ppnP (Q6FF51)
- Actinobacillus pleuropneumoniae (Haemophilus pleuropneumoniae): deoD (P94164)
- Actinobacillus pleuropneumoniae serotype 3 (strain JL03): deoD (B0BPV3)
- Actinobacillus pleuropneumoniae serotype 5b (strain L20): deoD (A3N122)
- Actinobacillus pleuropneumoniae serotype 7 (strain AP76): deoD (B3H1P6)
- Actinobacillus succinogenes (strain ATCC 55618 / DSM 22257 / CCUG 43843 / 130Z): deoD (A6VM01)
- Aeromonas hydrophila subsp. hydrophila (strain ATCC 7966 / DSM 30187 / BCRC 13018 / CCUG 14551 / JCM 1027 / KCTC 2358 / NCIMB 9240 / NCTC 8049): ppnP (A0KK62)
- Aeromonas salmonicida (strain A449): ppnP (A4SMV5)
- Albidiferax ferrireducens (strain ATCC BAA-621 / DSM 15236 / T118) (Rhodoferax ferrireducens): ppnP (Q21UZ9)
- Alcanivorax borkumensis (strain ATCC 700651 / DSM 11573 / NCIMB 13689 / SK2): ppnP (Q0VL74)
- Aliivibrio fischeri (strain ATCC 700601 / ES114) (Vibrio fischeri): deoD1 (Q5E7J4), deoD2 (Q5E0H4), deoD3 (Q5DYV8), ppnP (Q5E022)
- Aliivibrio fischeri (strain MJ11) (Vibrio fischeri): ppnP (B5ETU8)
- Aliivibrio salmonicida (strain LFI1238) (Vibrio salmonicida (strain LFI1238)): deoD (B6ER81), ppnP (B6ERS6)
- Alkaliphilus metalliredigens (strain QYMF): deoD (A6TVU0)
- Anaeromyxobacter sp. (strain Fw109-5): ppnP (A7HG34)
- Anopheles gambiae (African malaria mosquito): pnp (A4Q998)
- Anoxybacillus flavithermus (strain DSM 21510 / WK1): deoD (B7GKU4)
- Aquifex aeolicus (strain VF5): aq_568 (O66839)
- Archaeoglobus fulgidus (strain ATCC 49558 / DSM 4304 / JCM 9628 / NBRC 100126 / VC-16): AF_1788 (O28486)
- Aromatoleum aromaticum (strain DSM 19018 / LMG 30748 / EbN1) (Azoarcus sp. (strain EbN1)): ppnP (Q5P0Z5)
- Azoarcus olearius: ppnP (A1K7J6)
- Azotobacter vinelandii (strain DJ / ATCC BAA-1303): ppnP (C1DM65)
- Bacillus anthracis: deoD (Q81T09)
- Bacillus anthracis (strain A0248): deoD (C3P552)
- Bacillus anthracis (strain CDC 684 / NRRL 3495): deoD (C3L9J6)
- Bacillus cereus: deoD (Q5EEL8)
- Bacillus cereus (strain 03BB102): deoD (C1EMV9)
- Bacillus cereus (strain AH187): deoD (B7HKX2)
- Bacillus cereus (strain AH820): deoD (B7JGU6)
- Bacillus cereus (strain ATCC 10987 / NRS 248): deoD (Q73B32)
- Bacillus cereus (strain ATCC 14579 / DSM 31 / CCUG 7414 / JCM 2152 / NBRC 15305 / NCIMB 9373 / NCTC 2599 / NRRL B-3711): deoD (Q81FV5)
- Bacillus cereus (strain B4264): deoD (B7HHL7)
- Bacillus cereus (strain G9842): deoD (B7IP41)
- Bacillus cereus (strain Q1): deoD (B9IVI6)
- Bacillus cereus (strain ZK / E33L): deoD (Q63DR9)
- Bacillus cytotoxicus (strain DSM 22905 / CIP 110041 / 391-98 / NVH 391-98): deoD (A7GN01)
- Bacillus licheniformis (strain ATCC 14580 / DSM 13 / JCM 2505 / CCUG 7422 / NBRC 12200 / NCIMB 9375 / NCTC 10341 / NRRL NRS-1264 / Gibson 46): deoD (Q65IE9)
- Bacillus mycoides (strain KBAB4) (Bacillus weihenstephanensis): deoD (A9VLN1)
- Bacillus subtilis (strain 168): deoD (O34925), pgeF (O31726), punA (P46354)
- Bacillus thuringiensis (strain Al Hakam): deoD (A0RBS0)
- Bacillus thuringiensis subsp. konkukian (strain 97-27): deoD (Q6HL92)
- Bacillus velezensis (strain DSM 23117 / BGSC 10A6 / LMG 26770 / FZB42) (Bacillus amyloliquefaciens subsp. plantarum): deoD (A7Z5M8)
- Bos taurus (Bovine): PNP (P55859)
- Brevibacillus brevis (strain 47 / JCM 6285 / NBRC 100599): deoD (C0ZDZ3)
- Buchnera aphidicola subsp. Acyrthosiphon pisum (strain 5A): deoD (B8D9W3)
- Buchnera aphidicola subsp. Acyrthosiphon pisum (strain APS) (Acyrthosiphon pisum symbiotic bacterium): deoD (P57606)
- Buchnera aphidicola subsp. Acyrthosiphon pisum (strain Tuc7): deoD (B8D865)
- Buchnera aphidicola subsp. Baizongia pistaciae (strain Bp): deoD (Q89A58)
- Buchnera aphidicola subsp. Schizaphis graminum (strain Sg): deoD (Q8K937)
- Burkholderia ambifaria (strain ATCC BAA-244 / DSM 16087 / CCUG 44356 / LMG 19182 / AMMD) (Burkholderia cepacia (strain AMMD)): ppnP (Q0B8K0)
- Burkholderia ambifaria (strain MC40-6): ppnP (B1YX25)
- Burkholderia cenocepacia (strain ATCC BAA-245 / DSM 16553 / LMG 16656 / NCTC 13227 / J2315 / CF5610) (Burkholderia cepacia (strain J2315)): ppnP (B4ELA5)
- Burkholderia cenocepacia (strain HI2424): ppnP (A0B0V3)
- Burkholderia lata (strain ATCC 17760 / DSM 23089 / LMG 22485 / NCIMB 9086 / R18194 / 383): ppnP (Q397E7)
- Burkholderia multivorans (strain ATCC 17616 / 249): ppnP (A9AR64)
- Burkholderia orbicola (strain AU 1054): ppnP (Q1BNU0)
- Burkholderia orbicola (strain MC0-3): ppnP (B1K3J6)
- Burkholderia vietnamiensis (strain G4 / LMG 22486) (Burkholderia cepacia (strain R1808)): ppnP (A4JP25)
- Caldanaerobacter subterraneus subsp. tengcongensis (strain DSM 15242 / JCM 11007 / NBRC 100824 / MB4) (Thermoanaerobacter tengcongensis): deoD (Q8R973)
- Cellulomonas sp: punA (P81989)
- Cellvibrio japonicus (strain Ueda107) (Pseudomonas fluorescens subsp. cellulosa): ppnP (B3PHG9)
- Chlorobium chlorochromatii (strain CaD3): ppnP (Q3ATW8)
- Chromobacterium violaceum (strain ATCC 12472 / DSM 30191 / JCM 1249 / CCUG 213 / NBRC 12614 / NCIMB 9131 / NCTC 9757 / MK): deoD (Q7NRT2)
- Citrifermentans bemidjiense (strain ATCC BAA-1014 / DSM 16622 / JCM 12645 / Bem) (Geobacter bemidjiensis): ppnP (B5E8R2)
- Citrobacter koseri (strain ATCC BAA-895 / CDC 4225-83 / SGSC4696): deoD (A8ALX7), ppnP (A8AK73)
- Clostridioides difficile (strain 630) (Peptoclostridium difficile): ppnP (Q186L5)
- Clostridium beijerinckii (strain ATCC 51743 / NCIMB 8052) (Clostridium acetobutylicum): deoD (A6M0X2), ppnP (A6LUD4)
- Clostridium novyi (strain NT): deoD (A0Q1A0)
- Clostridium perfringens (strain ATCC 13124 / DSM 756 / JCM 1290 / NCIMB 6125 / NCTC 8237 / Type A): deoD (Q0TQJ7)
- Clostridium perfringens (strain SM101 / Type A): deoD (Q0ST47)
- Clostridium tetani (strain Massachusetts / E88): deoD (Q894Z3)
- Colwellia psychrerythraea (strain 34H / ATCC BAA-681) (Vibrio psychroerythus): deoD (Q483Q8), ppnP (Q47UP5)
- Cronobacter sakazakii (strain ATCC BAA-894) (Enterobacter sakazakii): deoD (A7MIG7), ppnP (A7MLW9)
- Cupriavidus metallidurans (strain ATCC 43123 / DSM 2839 / NBRC 102507 / CH34) (Ralstonia metallidurans): ppnP (Q1LJA2)
- Cupriavidus necator (strain ATCC 17699 / DSM 428 / KCTC 22496 / NCIMB 10442 / H16 / Stanier 337) (Ralstonia eutropha): ppnP (Q0K784)
- Cupriavidus pinatubonensis (strain JMP 134 / LMG 1197) (Cupriavidus necator (strain JMP 134)): ppnP (Q46XL0)
- Cupriavidus taiwanensis (strain DSM 17343 / BCRC 17206 / CCUG 44338 / CIP 107171 / LMG 19424 / R1) (Ralstonia taiwanensis (strain LMG 19424)): ppnP (B3R6D5)
- Dechloromonas aromatica (strain RCB): ppnP (Q47BM2)
- Delftia acidovorans (strain DSM 14801 / SPH-1): ppnP (A9BM59)
- Dichelobacter nodosus (strain VCS1703A): deoD (A5EV41)
- Dictyoglomus turgidum (strain DSM 6724 / Z-1310): Dtur_0928 (B8E181)
- Dinoroseobacter shibae (strain DSM 16493 / NCIMB 14021 / DFL 12): deoD (A8LJI8)
- Drosophila melanogaster (Fruit fly): CG31115 (Q8IMU4)
- Drosophila pseudoobscura pseudoobscura (Fruit fly): GA16019 (Q297F5)
- Ectopseudomonas mendocina (strain ymp) (Pseudomonas mendocina): ppnP (A4XVA3)
- Edwardsiella ictaluri (strain 93-146): deoD (C5BHJ5), ppnP (C5BHN8)
- Enterobacter sp. (strain 638): deoD (A4W6A1), ppnP (A4W766)
- Erwinia tasmaniensis (strain DSM 17950 / CFBP 7177 / CIP 109463 / NCPPB 4357 / Et1/99): deoD (B2VH53), ppnP (B2VIS3)
- Escherichia coli (strain 55989 / EAEC): deoD (B7LEN0), ppnP (B7L546)
- Escherichia coli (strain ATCC 8739 / DSM 1576 / NBRC 3972 / NCIMB 8545 / WDCM 00012 / Crooks): deoD (B1IS35), ppnP (B1J057)
- Escherichia coli (strain K12 / DH10B): deoD (B1XFJ4), ppnP (B1XEY0)
- Escherichia coli (strain K12 / MC4100 / BW2952): deoD (C4ZT66), ppnP (C4ZTF0)
- Escherichia coli (strain K12): deoD (P0ABP8), pgeF (P33644), ppnP (P0C037), xapA (P45563)
- Escherichia coli (strain SE11): deoD (B6I6N1), ppnP (B6HZJ1)
- Escherichia coli (strain SMS-3-5 / SECEC): deoD (B1LEI9), ppnP (B1LIS5)
- Escherichia coli (strain UTI89 / UPEC): ppnP (Q1RFF2)
- Escherichia coli O127:H6 (strain E2348/69 / EPEC): deoD (B7UR12), ppnP (B7UJL5)
- Escherichia coli O139:H28 (strain E24377A / ETEC): deoD (A7ZVS7), ppnP (A7ZIE0)
- Escherichia coli O157:H7: deoD (P0ABP9), ppnP (P0C039)
- Escherichia coli O157:H7 (strain EC4115 / EHEC): deoD (B5Z4R6), ppnP (B5Z2U3)
- Escherichia coli O17:K52:H18 (strain UMN026 / ExPEC): deoD (B7NH52), ppnP (B7N8U3)
- Escherichia coli O1:K1 / APEC: ppnP (A1A863)
- Escherichia coli O45:K1 (strain S88 / ExPEC): deoD (B7MNJ1), ppnP (B7MD50)
- Escherichia coli O6:H1 (strain CFT073 / ATCC 700928 / UPEC): deoD (Q8FA51), ppnP (P0C038)
- Escherichia coli O6:K15:H31 (strain 536 / UPEC): deoD (Q0T8S9), ppnP (Q0TKP9)
- Escherichia coli O7:K1 (strain IAI39 / ExPEC): deoD (B7NW64), ppnP (B7NJB1)
- Escherichia coli O8 (strain IAI1): deoD (B7LXU6), ppnP (B7M3N0)
- Escherichia coli O81 (strain ED1a): deoD (B7N2V8), ppnP (B7MPF2)
- Escherichia coli O9:H4 (strain HS): deoD (A8A8B3)
- Escherichia fergusonii (strain ATCC 35469 / DSM 13698 / CCUG 18766 / IAM 14443 / JCM 21226 / LMG 7866 / NBRC 102419 / NCTC 12128 / CDC 0568-73): deoD (B7LNS4), ppnP (B7LMJ4)
- Exiguobacterium artemiae (strain DSM 17290 / CCUG 55495 / CIP 109462 / JCM 13490 / 255-15) (Exiguobacterium sibiricum): deoD (B1YJP1)
- Exiguobacterium sp. (strain ATCC BAA-1283 / AT1b): deoD (C4L2Y4)
- Geobacillus kaustophilus (strain HTA426): deoD (Q5KZM1)
- Geobacillus sp. (strain WCH70): deoD (C5D2F9)
- Geobacillus stearothermophilus (Bacillus stearothermophilus): deoD (P77835), punA (P77834)
- Geobacillus stearothermophilus (strain DSM 13240 / CIP 106956 / 10): pgeF (P84138)
- Geobacillus thermodenitrificans (strain NG80-2): deoD (A4IN93)
- Geobacter metallireducens (strain ATCC 53774 / DSM 7210 / GS-15): ppnP (Q39UR5)
- Geobacter sp. (strain M21): ppnP (C6E375)
- Geobacter sulfurreducens (strain ATCC 51573 / DSM 12127 / PCA): ppnP (Q74DI8)
- Geotalea daltonii (strain DSM 22248 / JCM 15807 / FRC-32) (Geobacter daltonii): ppnP (B9M2Y9)
- Geotalea uraniireducens (strain Rf4) (Geobacter uraniireducens): ppnP (A5G3P2)
- Glaesserella parasuis serovar 5 (strain SH0165) (Haemophilus parasuis): deoD (B8F672)
- Haemophilus ducreyi (strain 35000HP / ATCC 700724): deoD (Q7VMS8)
- Haemophilus influenzae (strain 86-028NP): deoD (Q4QN30)
- Haemophilus influenzae (strain ATCC 51907 / DSM 11121 / KW20 / Rd): deoD (P44417)
- Haemophilus influenzae (strain PittEE): deoD (A5U9X5)
- Haemophilus influenzae (strain PittGG): deoD (A5UH23)
- Hahella chejuensis (strain KCTC 2396): deoD (Q2SHN2), ppnP (Q2SC73)
- Halorubrum lacusprofundi (strain ATCC 49239 / DSM 5036 / JCM 8891 / ACAM 34): Hlac_2318 (B9LS20)
- Helicobacter acinonychis (strain Sheeba): deoD (Q17YP0)
- Helicobacter pylori (strain ATCC 700392 / 26695) (Campylobacter pylori): deoD (P56463)
- Helicobacter pylori (strain DSM 105292 / G27): deoD (B5Z8H2)
- Helicobacter pylori (strain HPAG1): deoD (Q1CS88)
- Helicobacter pylori (strain J99 / ATCC 700824) (Campylobacter pylori J99): deoD (Q9ZK38)
- Helicobacter pylori (strain P12): deoD (B6JN17)
- Helicobacter pylori (strain Shi470): deoD (B2UUU1)
- Herminiimonas arsenicoxydans: ppnP (A4G3H0)
- Histophilus somni (strain 129Pt) (Haemophilus somnus): deoD (Q0I1K5)
- Histophilus somni (strain 2336) (Haemophilus somnus): deoD (B0UVM2)
- Homo sapiens (Human): LACC1 (Q8IV20), PNP (P00491)
- Hydrogenovibrio crunogenus (strain DSM 25203 / XCL-2) (Thiomicrospira crunogena): ppnP (Q31FE7)
- Jannaschia sp. (strain CCS1): deoD (Q28U96)
- Janthinobacterium sp. (strain Marseille) (Minibacterium massiliensis): ppnP (A6SW89)
- Klebsiella pneumoniae: deoD (Q59482)
- Klebsiella pneumoniae subsp. pneumoniae (strain ATCC 700721 / MGH 78578): ppnP (A6T5B6)
- Klebsiella variicola (strain 342) (Klebsiella pneumoniae): deoD (B5Y274), ppnP (B5Y110)
- Korarchaeum cryptofilum (strain OPF8): Kcr_1502 (B1L719)
- Lacticaseibacillus casei (strain BL23) (Lactobacillus casei): deoD (B3W8N4)
- Lacticaseibacillus paracasei (strain ATCC 334 / BCRC 17002 / CCUG 31169 / CIP 107868 / KCTC 3260 / NRRL B-441) (Lactobacillus paracasei): deoD (Q03CD2)
- Lactococcus lactis subsp. cremoris (strain MG1363): deoD (O32810)
- Lactococcus lactis subsp. cremoris (strain SK11): deoD (Q02ZT0)
- Lactococcus lactis subsp. lactis (strain IL1403) (Streptococcus lactis): deoD (Q9CH10)
- Laribacter hongkongensis (strain HLHK9): ppnP (C1D7Z6)
- Latilactobacillus sakei subsp. sakei (strain 23K) (Lactobacillus sakei subsp. sakei): deoD (Q38XI0)
- Leptospira borgpetersenii serovar Hardjo-bovis (strain JB197): ppnP (Q04PM6)
- Leptospira borgpetersenii serovar Hardjo-bovis (strain L550): ppnP (Q055P9)
- Leptospira interrogans serogroup Icterohaemorrhagiae serovar Lai (strain 56601): ppnP (Q8F7H3)
- Leptospira interrogans serogroup Icterohaemorrhagiae serovar copenhageni (strain Fiocruz L1-130): ppnP (Q72NZ6)
- Leptothrix cholodnii (strain ATCC 51168 / LMG 8142 / SP-6) (Leptothrix discophora (strain SP-6)): ppnP (B1Y2G9)
- Levilactobacillus brevis (strain ATCC 367 / BCRC 12310 / CIP 105137 / JCM 1170 / LMG 11437 / NCIMB 947 / NCTC 947) (Lactobacillus brevis): deoD (Q03Q52)
- Limosilactobacillus reuteri (strain DSM 20016) (Lactobacillus reuteri): deoD (A5VHR2)
- Limosilactobacillus reuteri subsp. reuteri (strain JCM 1112) (Lactobacillus reuteri): deoD (B2G592)
- Listeria innocua serovar 6a (strain ATCC BAA-680 / CLIP 11262): deoD (Q92AF2)
- Listeria monocytogenes serotype 4a (strain HCC23): deoD (B8DDP6)
- Listeria monocytogenes serotype 4b (strain CLIP80459): deoD (C1KWF5)
- Listeria monocytogenes serotype 4b (strain F2365): deoD (Q71YG0)
- Listeria monocytogenes serovar 1/2a (strain ATCC BAA-679 / EGD-e): deoD (Q8Y644)
- Listeria welshimeri serovar 6b (strain ATCC 35897 / DSM 20650 / CCUG 15529 / CIP 8149 / NCTC 11857 / SLCC 5334 / V8): deoD (A0AJW1)
- Magnetococcus marinus (strain ATCC BAA-1437 / JCM 17883 / MC-1): ppnP (A0LAN9)
- Mannheimia succiniciproducens (strain KCTC 0769BP / MBEL55E): deoD (Q65RA4)
- Marinobacter nauticus (strain ATCC 700491 / DSM 11845 / VT8) (Marinobacter aquaeolei): ppnP (A1U4L8)
- Methylobacillus flagellatus (strain ATCC 51484 / DSM 6875 / VKM B-1610 / KT): ppnP (Q1H0L2)
- Methylococcus capsulatus (strain ATCC 33009 / NCIMB 11132 / Bath): ppnP (Q609M6)
- Moorella thermoacetica (strain ATCC 39073 / JCM 9320): Moth_0705 (Q2RKL6)
- Mus musculus (Mouse): Lacc1 (Q8BZT9), Pnp (P23492)
- Mycobacterium bovis (strain ATCC BAA-935 / AF2122/97): punA (P0A539)
- Mycobacterium leprae (strain TN): punA (P46862)
- Mycobacterium tuberculosis (strain ATCC 25618 / H37Rv): punA (P9WP01)
- Mycobacterium tuberculosis (strain CDC 1551 / Oshkosh): punA (P9WP00)
- Mycoplasmoides genitalium (strain ATCC 33530 / DSM 19775 / NCTC 10195 / G37) (Mycoplasma genitalium): deoD (P47295)
- Mycoplasmoides pirum (Mycoplasma pirum): deoD (P47724)
- Mycoplasmoides pneumoniae (strain ATCC 29342 / M129 / Subtype 1) (Mycoplasma pneumoniae): deoD (P75053)
- Myxococcus xanthus (strain DK1622): deoD (Q1D9Z7)
- Nocardia farcinica (strain IFM 10152): ppnP (Q5YZH4)
- Oceanobacillus iheyensis (strain DSM 14371 / CIP 107618 / JCM 11309 / KCTC 3954 / HTE831): deoD (Q8ENY0)
- Paraburkholderia phytofirmans (strain DSM 17436 / LMG 22146 / PsJN) (Burkholderia phytofirmans): ppnP (B2T9B1)
- Paraburkholderia xenovorans (strain LB400): ppnP (Q13FB9)
- Paracidovorax citrulli (strain AAC00-1) (Acidovorax citrulli): ppnP (A1TNA3)
- Pasteurella multocida (strain Pm70): deoD (Q9CLE6)
- Pectobacterium atrosepticum (strain SCRI 1043 / ATCC BAA-672) (Erwinia carotovora subsp. atroseptica): deoD (Q6D989), ppnP (Q6D871)
- Pectobacterium carotovorum subsp. carotovorum (strain PC1): deoD (C6DKM0), ppnP (C6DB05)
- Pelobacter propionicus (strain DSM 2379 / NBRC 103807 / OttBd1): ppnP (A1AUE4)
- Photobacterium profundum (strain SS9): deoD1 (Q6LUH1), deoD2 (Q6LLA7), ppnP (Q6LLX8)
- Photorhabdus laumondii subsp. laumondii (strain DSM 15139 / CIP 105565 / TT01) (Photorhabdus luminescens subsp. laumondii): deoD (Q7N930)
- Plasmodium falciparum: PNP (Q8T9Z7)
- Plasmodium falciparum (isolate 3D7): PNP (Q8I3X4)
- Plasmodium vivax (strain Salvador I): PNP (A5K9M4)
- Polaromonas naphthalenivorans (strain CJ2): ppnP (A1VL72)
- Polaromonas sp. (strain JS666 / ATCC BAA-500): ppnP (Q12D54)
- Proteus mirabilis (strain HI4320): deoD (B4EWA1)
- Pseudoalteromonas atlantica (strain T6c / ATCC BAA-1087): ppnP (Q15VL9)
- Pseudoalteromonas translucida (strain TAC 125): deoD (Q3ICU8), ppnP (Q3IDP9)
- Pseudomonas aeruginosa (strain ATCC 15692 / DSM 22644 / CIP 104116 / JCM 14847 / LMG 12228 / 1C / PRS 101 / PAO1): ppnP (Q9I3E3)
- Pseudomonas aeruginosa (strain LESB58): ppnP (B7UVE8)
- Pseudomonas aeruginosa (strain UCBPP-PA14): ppnP (Q02K58)
- Pseudomonas entomophila (strain DSM 28517 / CCUG 61470 / CECT 7985 / L48): ppnP (Q1ICG2)
- Pseudomonas fluorescens (strain ATCC BAA-477 / NRRL B-23932 / Pf-5): ppnP (Q4K8Z0)
- Pseudomonas fluorescens (strain Pf0-1): ppnP (Q3K965)
- Pseudomonas fluorescens (strain SBW25): ppnP (C3K0G3)
- Pseudomonas paraeruginosa (strain DSM 24068 / PA7) (Pseudomonas aeruginosa (strain PA7)): ppnP (A6V7S3)
- Pseudomonas putida (strain ATCC 47054 / DSM 6125 / CFBP 8728 / NCIMB 11950 / KT2440): ppnP (Q88F51)
- Pseudomonas putida (strain ATCC 700007 / DSM 6899 / JCM 31910 / BCRC 17059 / LMG 24140 / F1): ppnP (A5W0W6)
- Pseudomonas putida (strain GB-1): ppnP (B0KPU9)
- Pseudomonas putida (strain W619): ppnP (B1JBX3)
- Pseudomonas savastanoi pv. phaseolicola (strain 1448A / Race 6) (Pseudomonas syringae pv. phaseolicola (strain 1448A / Race 6)): ppnP (Q48KQ0)
- Pseudomonas syringae pv. syringae (strain B728a): ppnP (Q4ZVE4)
- Pseudomonas syringae pv. tomato (strain ATCC BAA-871 / DC3000): ppnP (Q884R6)
- Psychrobacter arcticus (strain DSM 17307 / VKM B-2377 / 273-4): ppnP1 (Q4FVM5), ppnP2 (Q4FTI5)
- Psychrobacter cryohalolentis (strain ATCC BAA-1226 / DSM 17306 / VKM B-2378 / K5): ppnP1 (Q1QEQ5), ppnP2 (Q1QCI5)
- Psychromonas ingrahamii (strain DSM 17664 / CCUG 51855 / 37): deoD (A1SYK4), ppnP (A1SZG8)
- Pyrococcus furiosus (strain ATCC 43587 / DSM 3638 / JCM 8422 / Vc1): PF0853 (Q8U2I1)
- Ralstonia nicotianae (strain ATCC BAA-1114 / GMI1000) (Ralstonia solanacearum): ppnP (Q8XWC2)
- Ralstonia pickettii (strain 12J): ppnP (B2UBA2)
- Rattus norvegicus (Rat): Pnp (P85973)
- Rhodopirellula baltica (strain DSM 10527 / NCIMB 13988 / SH1): ppnP (Q7USA1)
- Roseobacter denitrificans (strain ATCC 33942 / OCh 114) (Erythrobacter sp. (strain OCh 114)) (Roseobacter denitrificans): deoD (Q169T2)
- Saccharolobus solfataricus (strain ATCC 35092 / DSM 1617 / JCM 11322 / P2) (Sulfolobus solfataricus): SSO2706 (P50389)
- Saccharomyces cerevisiae (strain ATCC 204508 / S288c) (Baker's yeast): PNP1 (Q05788)
- Saccharophagus degradans (strain 2-40 / ATCC 43961 / DSM 17024): ppnP (Q21KC3)
- Salmonella agona (strain SL483): deoD (B5F527), ppnP (B5EWS3)
- Salmonella arizonae (strain ATCC BAA-731 / CDC346-86 / RSK2980): deoD (A9MRA4), ppnP (A9MMR9)
- Salmonella choleraesuis (strain SC-B67): deoD (Q57G38), ppnP (Q57SH3)
- Salmonella dublin (strain CT_02021853): deoD (B5FTC8), ppnP (B5FKP6)
- Salmonella enteritidis PT4 (strain P125109): deoD (B5R2J9), ppnP (B5QTE0)
- Salmonella gallinarum (strain 287/91 / NCTC 13346): deoD (B5R9V2), ppnP (B5R5Y2)
- Salmonella heidelberg (strain SL476): deoD (B4TH02), ppnP (B4T8N0)
- Salmonella newport (strain SL254): deoD (B4T4H3), ppnP (B4SW31)
- Salmonella paratyphi A (strain AKU_12601): deoD (B5BAK0), ppnP (B5BDE2)
- Salmonella paratyphi A (strain ATCC 9150 / SARB42): deoD (Q5PK20), ppnP (Q5PFU0)
- Salmonella paratyphi B (strain ATCC BAA-1250 / SPB7): deoD (A9N7E3), ppnP (A9MX47)
- Salmonella paratyphi C (strain RKS4594): ppnP (C0Q7R4)
- Salmonella schwarzengrund (strain CVM19633): deoD (B4TU44), ppnP (B4TZG4)
- Salmonella typhi: deoD (Q8Z0U2), ppnP (Q8Z8Y9)
- Salmonella typhimurium (strain LT2 / SGSC1412 / ATCC 700720): deoD (Q8ZJV7), ppnP (Q8ZRE7)
- Schizosaccharomyces pombe (strain 972 / ATCC 24843) (Fission yeast): SPAC1805.16c (Q9UTG1)
- Serratia proteamaculans (strain 568): ppnP (A8GAJ0)
- Shewanella amazonensis (strain ATCC BAA-1098 / SB2B): deoD (A1S477), ppnP (A1SB70)
- Shewanella baltica (strain OS155 / ATCC BAA-1091): deoD (A3D7J1), ppnP (A3CZ93)
- Shewanella baltica (strain OS185): deoD (A6WRB5), ppnP (A6WHZ7)
- Shewanella baltica (strain OS195): ppnP (A9KX59)
- Shewanella baltica (strain OS223): deoD (B8E6P7), ppnP (B8E465)
- Shewanella denitrificans (strain OS217 / ATCC BAA-1090 / DSM 15013): deoD (Q12QG0), ppnP (Q12P69)
- Shewanella frigidimarina (strain NCIMB 400): deoD (Q086F7), ppnP (Q088X9)
- Shewanella halifaxensis (strain HAW-EB4): ppnP (B0TV29)
- Shewanella loihica (strain ATCC BAA-1088 / PV-4): deoD (A3QGT0)
- Shewanella oneidensis (strain ATCC 700550 / JCM 31522 / CIP 106686 / LMG 19005 / NCIMB 14063 / MR-1): deoD1 (Q8EKK0), deoD2 (Q8EHK0), deoD3 (Q8EDM4), ppnP (Q8E927)
- Shewanella pealeana (strain ATCC 700345 / ANG-SQ1): ppnP (A8H8U2)
- Shewanella putrefaciens (strain CN-32 / ATCC BAA-453): ppnP (A4Y2C8)
- Shewanella sp. (strain ANA-3): ppnP (A0KRT7)
- Shewanella sp. (strain MR-4): deoD (Q0HLE7), ppnP (Q0HNM4)
- Shewanella sp. (strain MR-7): deoD (Q0HXQ1), ppnP (Q0HQ66)
- Shewanella sp. (strain W3-18-1): ppnP (A1REI6)
- Shigella boydii serotype 18 (strain CDC 3083-94 / BS512): deoD (B2TZR7), ppnP (B2U3Z3)
- Shigella boydii serotype 4 (strain Sb227): deoD (Q31SV5), ppnP (Q325K7)
- Shigella dysenteriae serotype 1 (strain Sd197): deoD (Q327L2), ppnP (Q32JE0)
- Shigella flexneri: deoD (Q83P00), ppnP (P0C040)
- Shigella flexneri serotype 5b (strain 8401): deoD (Q0SX27), ppnP (Q0T7J7)
- Shigella sonnei (strain Ss046): deoD (Q3YU09), ppnP (Q3Z519)
- Sorangium cellulosum (strain So ce56) (Polyangium cellulosum (strain So ce56)): ppnP (A9FFI1)
- Streptococcus gordonii (strain Challis / ATCC 35105 / BCRC 15272 / CH1 / DL1 / V288): deoD (A8AXN4)
- Streptococcus pneumoniae (strain 70585): deoD (C1C6H0)
- Streptococcus pneumoniae (strain ATCC 700669 / Spain 23F-1): deoD (B8ZNN8)
- Streptococcus pneumoniae (strain CGSP14): deoD (B2INV3)
- Streptococcus pneumoniae (strain Hungary19A-6): deoD (B1IB05)
- Streptococcus pneumoniae (strain JJA): deoD (C1CDI3)
- Streptococcus pneumoniae (strain P1031): deoD (C1CJS5)
- Streptococcus pneumoniae (strain Taiwan19F-14): deoD (C1CS55)
- Streptococcus pneumoniae serotype 19F (strain G54): deoD (B5E3K8)
- Streptococcus pneumoniae serotype 2 (strain D39 / NCTC 7466): deoD (Q04L76)
- Streptococcus pyogenes serotype M12 (strain MGAS2096): deoD (Q1JC85)
- Streptococcus pyogenes serotype M12 (strain MGAS9429): deoD (Q1JM69)
- Streptococcus pyogenes serotype M4 (strain MGAS10750): deoD (Q1J733)
- Streptococcus pyogenes serotype M5 (strain Manfredo): deoD (A2RF09)
- Streptococcus suis (strain 05ZYH33): deoD (A4VWC2)
- Streptococcus suis (strain 98HAH33): deoD (A4W2M2)
- Streptococcus thermophilus: deoD (Q56037)
- Streptococcus thermophilus (strain ATCC BAA-491 / LMD-9): deoD (Q03KK1)
- Streptococcus uberis (strain ATCC BAA-854 / 0140J): deoD (B9DUK0)
- Streptomyces coelicolor (strain ATCC BAA-471 / A3(2) / M145): SCO3188 (Q9KYV7)
- Sulfurimonas denitrificans (strain ATCC 33889 / DSM 1251) (Thiomicrospira denitrificans (strain ATCC 33889 / DSM 1251)): ppnP (Q30NQ5)
- Sulfurovum sp. (strain NBC37-1): ppnP (A6QCX3)
- Syntrophotalea carbinolica (strain DSM 2380 / NBRC 103641 / GraBd1) (Pelobacter carbinolicus): ppnP (Q3A4X0)
- Teredinibacter turnerae (strain ATCC 39867 / T7901): ppnP (C5BHX0)
- Thermoanaerobacter pseudethanolicus (strain ATCC 33223 / 39E) (Clostridium thermohydrosulfuricum): deoD (B0K889)
- Thermoanaerobacter sp. (strain X514): deoD (B0K6Y4)
- Thermococcus kodakarensis (strain ATCC BAA-918 / JCM 12380 / KOD1) (Pyrococcus kodakaraensis (strain KOD1)): TK1482 (Q5JJB8)
- Thiobacillus denitrificans (strain ATCC 25259 / T1): ppnP (Q3SHT2)
- Tolumonas auensis (strain DSM 9187 / NBRC 110442 / TA 4): deoD (C4LAY8), ppnP (C4L823)
- Treponema pallidum (strain DSM 117211 / Nichols): deoD (O83716)
- Trichlorobacter lovleyi (strain ATCC BAA-1151 / DSM 17278 / SZ) (Geobacter lovleyi): ppnP (B3E2L0)
- Vibrio atlanticus (strain LGP32) (Vibrio splendidus (strain Mel32)): ppnP (B7VTF8)
- Vibrio campbellii (strain ATCC BAA-1116): ppnP (A7N609)
- Vibrio cholerae serotype O1 (strain ATCC 39315 / El Tor Inaba N16961): deoD1 (Q9KPM0), deoD2 (Q9KNB2), ppnP (Q9KKY0)
- Vibrio parahaemolyticus serotype O3:K6 (strain RIMD 2210633): deoD1 (Q87M25), deoD2 (Q87G42), ppnP (Q87K41)
- Vibrio vulnificus (strain CMCP6): deoD1 (Q8DBS9), deoD2 (Q8D3Z2), ppnP (Q8D4S0)
- Vibrio vulnificus (strain YJ016): deoD1 (Q7MI41), deoD2 (Q7MFG6), ppnP (Q7MGC2)
- Wolinella succinogenes (strain ATCC 29543 / DSM 1740 / CCUG 13145 / JCM 31913 / LMG 7466 / NCTC 11488 / FDC 602W) (Vibrio succinogenes): ppnP (Q7MSS9)
- Xenorhabdus nematophila (strain ATCC 19061 / DSM 3370 / CCUG 14189 / LMG 1036 / NCIMB 9965 / AN6): deoD (Q8KRT5)
- Yersinia enterocolitica serotype O:8 / biotype 1B (strain NCTC 13174 / 8081): deoD (A1JJA0), ppnP (A1JNV1)
- Yersinia pestis: deoD (Q8ZIQ2), ppnP (Q8ZC17)
- Yersinia pestis (strain Pestoides F): deoD (A4TQJ0), ppnP (A4TPJ3)
- Yersinia pestis bv. Antiqua (strain Angola): deoD (A9R046), ppnP (A9R2W2)
- Yersinia pestis bv. Antiqua (strain Antiqua): deoD (Q1C166), ppnP (Q1C4F4)
- Yersinia pestis bv. Antiqua (strain Nepal516): deoD (Q1CMY7), ppnP (Q1CLB9)
- Yersinia pseudotuberculosis serotype I (strain IP32953): deoD (Q66EV7), ppnP (Q66DY1)
- Yersinia pseudotuberculosis serotype IB (strain PB1/+): deoD (B2K3J1), ppnP (B2K6R0)
- Yersinia pseudotuberculosis serotype O:1b (strain IP 31758): deoD (A7FMH2), ppnP (A7FLH4)
- Yersinia pseudotuberculosis serotype O:3 (strain YPIII): deoD (B1JL34), ppnP (B1JIG6)
